Androstenedione
Danio rerio, Comparative Toxicogenomics Database, MeSH D000735

Androstenedione results in increased expression of mRNA:
- cyp20a1 (PMID 26853319)

Interactions in context:
- Androstenedione inhibits the reaction [[6-fluorotestosterone co-treated with Norgestrel] binds to and results in increased activity of AR protein] (PMID 33049310)
- Androstenedione binds to and results in increased activity of ESR1 protein (PMID 33049310)
- Androstenedione binds to and results in increased activity of ESR2A protein (PMID 33049310)
- Androstenedione binds to and results in increased activity of ESR2B protein (PMID 33049310)
- Androstenedione binds to and results in decreased activity of PPARG protein (PMID 33049310)
- Androstenedione binds to and results in increased activity of THRB protein (PMID 33049310)

Effects on cell and tissue processes:
- [bisphenol AF affects steroid metabolic process] which results in increased secretion of Androstenedione, in Gonads (PMID 36801538)
- [fluorene-9-bisphenol affects steroid metabolic process] which results in increased secretion of Androstenedione, in Gonads (PMID 36801538)
